YIL092W (SGD:S000001354)
GO-CAM causal activity model. Organism: Saccharomyces cerevisiae S288C.

Annotated activities:
- YIL092W has no recorded molecular function [GO_REF:0000015]
- YIL092W has no recorded biological process [GO_REF:0000015]
Other statements:
- YIL092W (located in cytoplasm) [PMID 14562095]
- YIL092W (located in nucleus) [PMID 14562095]